Reaction: 3 NADH (MNXM10) + 2 H(+) (MNXM1) + 3 O2 (MNXM735438) + lanosterol (MNXM736942) = formate (MNXM39) + 4,4-dimethyl-5alpha-cholesta-8,14,24-trien-3beta-ol (MNXM726167) + 3 NAD(+) (MNXM8) + 4 H2O (WATER)
Mass and charge balanced.
Compounds:
- NADH (MNXM10; chebi:57945), C21H27N7O14P2, charge -2, SMILES NC(=O)C1=CN([C@@H]2O[C@H](COP(=O)([O-])OP(=O)([O-])OC[C@H]3O[C@@H](N4C=NC5=C4N=CN=C5N)[C@H](O)[C@@H]3O)[C@@H](O)[C@H]2O)C=CC1
- H(+) (MNXM1; mnx:PROTON), H, charge 1, SMILES [H+]
- O2 (MNXM735438; chebi:15379), O2, charge 0, SMILES O=O
- lanosterol (MNXM736942; chebi:16521), C30H50O, charge 0, SMILES CC(C)=CCC[C@@H](C)[C@H]1CC[C@@]2(C)C3=C(CC[C@]12C)[C@@]1(C)CC[C@H](O)C(C)(C)[C@@H]1CC3
- formate (MNXM39; chebi:15740), CHO2, charge -1, SMILES [H]C(=O)[O-]
- 4,4-dimethyl-5alpha-cholesta-8,14,24-trien-3beta-ol (MNXM726167; chebi:17813), C29H46O, charge 0, SMILES CC(C)=CCC[C@@H](C)[C@H]1CC=C2C3=C(CC[C@@]21C)[C@@]1(C)CC[C@H](O)C(C)(C)[C@@H]1CC3
- NAD(+) (MNXM8; chebi:57540), C21H26N7O14P2, charge -1, SMILES NC(=O)C1=CC=C[N+]([C@@H]2O[C@H](COP(=O)([O-])OP(=O)([O-])OC[C@H]3O[C@@H](N4C=NC5=C4N=CN=C5N)[C@H](O)[C@@H]3O)[C@@H](O)[C@H]2O)=C1
- H2O (WATER; mnx:WATER), H2O, charge 0, SMILES [H]O[H]

The same reaction in each source database:
- BiGG: Formate + 4 H2O H2O + 3 Nicotinamide adenine dinucleotide + 4 4 dimethylcholesta 8 14 24 trienol C29H46O = 2 H+ + 3 Nicotinamide adenine dinucleotide - reduced + 3 O2 O2 + Lanosterol C30H50O

Names: Cytochrome P450 lanosterol 14 alpha demethylase NAD

Source identifiers: BiGG LNS14DMx
MetaNetX MNXR101116
